PCTR2 (cpd47999) in ModelSEED biochemistry

formula C27H39N2O6S, charge -1, mass 519.675; SMILES CC/C=C\C[C@H](O)[C@@H](/C=C/C=C/C=C\C/C=C\C/C=C\CCC(=O)[O-])SC[C@H]([NH3+])C(=O)NCC(=O)[O-]; InChIKey WUKLNYKELYBPSU-WRSKGJTLSA-M

Synonyms: (4Z,7Z,10Z,12E,14Z,16R,17S,19Z)-16-cysteinylglycinyl-17-hydroxy-docosahex-4,7,10,12,14,19-enoate; protectin-conjugate in tissue regeneration 2

MetaCyc CPD-25489

Formed in:
- Amino-Acids-20 + PCTR1 <=> 5-L-GLUTAMYL-L-AMINO-ACID + PCTR2 (rxn57811)
Consumed in:
- H2O + PCTR2 <=> Glycine + PCTR3 (rxn59594)